iBWG_1329: Alternate Carbon Metabolism
Organism: Escherichia coli BW2952
190 reactions and 172 genes.

reaction | equation | compartment | EC | gene rule | PMID
Alpha-amylase | 1,4-alpha-D-glucan -> Maltohexaose | cytosol | - | BWG_RS09550 | -
Amylomaltase (maltohexaose) | Maltose + Maltohexaose -> D-Glucose + Maltoheptaose | cytosol | 2.4.1.25 | BWG_RS17165 | -
D-glucose O-acetyltransferase | Acetyl-CoA + D-Glucose <-> 6-Acetyl-D-glucose + CoA | cytosol | 2.3.1.79 | BWG_RS01900 | -
Xylose isomerase | D-Glucose <-> D-Fructose | cytosol | 5.3.1.5 | BWG_RS17970 | -
Hexokinase (D-fructose:ATP) | ATP + D-Fructose -> ADP + D-Fructose 6-phosphate + H+ | cytosol | 2.7.1.1, 2.7.1.4 | BWG_RS01575 | -
Allulose 6-phosphate epimerase | Allulose 6-phosphate <-> D-Fructose 6-phosphate | cytosol | 5.1.3.- | BWG_RS21050 | -
D-fructose 6-phosphate phosphatase | D-Fructose 6-phosphate + H2O -> D-Fructose + Phosphate | cytosol | - | BWG_RS03805 | -
Mannitol-1-phosphate 5-dehydrogenase | D-Mannitol 1-phosphate + NAD+ <-> D-Fructose 6-phosphate + H+ + NADH | cytosol | 1.1.1.17 | BWG_RS18160 | -
Mannose-6-phosphate isomerase | D-Mannose 6-phosphate <-> D-Fructose 6-phosphate | cytosol | 5.3.1.8 | BWG_RS07900 | -
Sorbitol-6-phosphate dehydrogenase | NAD+ + D-Sorbitol 6-phosphate <-> D-Fructose 6-phosphate + H+ + NADH | cytosol | 1.1.1.140 | BWG_RS13520 | -
Maltodextrin glucosidase (maltoheptaose) | H2O + Maltoheptaose -> D-Glucose + Maltohexaose | cytosol | 3.2.1.20 | BWG_RS01615 | -
Maltodextrin phosphorylase (maltoheptaose) | Maltoheptaose + Phosphate <-> D-Glucose 1-phosphate + Maltohexaose | cytosol | 2.4.1.1 | BWG_RS17170 | -
Maltodextrin phosphorylase (maltopentaose) | Maltopentaose + Phosphate <-> D-Glucose 1-phosphate + Maltotetraose | cytosol | 2.4.1.1 | BWG_RS17170 | -
Maltodextrin phosphorylase (maltohexaose) | Maltohexaose + Phosphate <-> D-Glucose 1-phosphate + Maltopentaose | cytosol | 2.4.1.1 | BWG_RS17170 | -
Phosphoglucomutase | D-Glucose 1-phosphate <-> D-Glucose 6-phosphate | cytosol | 5.4.2.2, 5.4.2.8, 5.4.2.5 | BWG_RS13435 or BWG_RS03085 | -
Fructoselysine phosphate deglycase | Fructoselysine Phosphate + H2O <-> D-Glucose 6-phosphate + L-Lysine | cytosol | - | frlB [BWG_RS16930] | -
Alpha,alpha-trehalose-phosphate synthase (UDP-forming) | D-Glucose 6-phosphate + UDPglucose -> H+ + Alpha,alpha'-Trehalose 6-phosphate + UDP | cytosol | 2.4.1.15 | BWG_RS09390 | -
Trehalose-6-phosphate hydrolase | H2O + Alpha,alpha'-Trehalose 6-phosphate -> D-Glucose 6-phosphate + D-Glucose | cytosol | 3.2.1.93, 3.2.1.122 | BWG_RS21845 | -
Trehalose-phosphatase | H2O + Alpha,alpha'-Trehalose 6-phosphate -> Phosphate + Trehalose | cytosol | 3.1.3.12 | BWG_RS09395 | -
Alpha,alpha-trehalase | H2O + Trehalose -> 2 D-Glucose | cytosol | 3.2.1.28 | BWG_RS17705 | -
UDPglucose--hexose-1-phosphate uridylyltransferase | Alpha-D-Galactose 1-phosphate + UDPglucose <-> D-Glucose 1-phosphate + UDPgalactose | cytosol | 2.7.7.12 | BWG_RS03470 | -
UDPglucose 4-epimerase | UDPglucose <-> UDPgalactose | cytosol | 5.1.3.2 | BWG_RS03475 | -
Amylomaltase (maltopentaose) | Maltose + Maltopentaose -> D-Glucose + Maltohexaose | cytosol | 2.4.1.25 | BWG_RS17165 | -
Maltodextrin glucosidase (maltohexaose) | H2O + Maltohexaose -> D-Glucose + Maltopentaose | cytosol | 3.2.1.20 | BWG_RS01615 | -
Maltodextrin glucosidase (maltopentaose) | H2O + Maltopentaose -> D-Glucose + Maltotetraose | cytosol | 3.2.1.20, 3.2.1.74 | BWG_RS01615 | -
Amylomaltase (maltotetraose) | Maltose + Maltotetraose -> D-Glucose + Maltopentaose | cytosol | 2.4.1.25 | BWG_RS17165 | -
Maltodextrin glucosidase (maltotetraose) | H2O + Maltotetraose -> D-Glucose + Maltotriose | cytosol | - | BWG_RS01615 | -
Amylomaltase (maltotriose) | Maltose + Maltotriose -> D-Glucose + Maltotetraose | cytosol | 2.4.1.25 | BWG_RS17165 | -
Maltodextrin glucosidase (maltotriose) | H2O + Maltotriose -> D-Glucose + Maltose | cytosol | 3.2.1.20 | BWG_RS01615 | -
Maltose O-acetyltransferase | Acetyl-CoA + Maltose <-> Acetyl-maltose + CoA | cytosol | 2.3.1.79 | BWG_RS01900 | -
Alpha-amylase (periplasm) | 1,4-alpha-D-glucan -> Maltohexaose | periplasm | - | BWG_RS18000 | -
Arbutin 6-phosphate glucohydrolase | Arbutin 6-phosphate + H2O -> D-Glucose 6-phosphate + Hydroquinone | cytosol | 3.2.1.86 | BWG_RS14540 | -
Arabinose-5-phosphate isomerase | D-Ribulose 5-phosphate <-> D-Arabinose 5-phosphate | cytosol | 5.3.1.13 | BWG_RS16025 or BWG_RS13535 | -
N-acetylmuramate 6-phosphate hydrolase | N-acetylmuramate 6-phosphate + H2O -> N-Acetyl-D-glucosamine 6-phosphate + D-Lactate | cytosol | 4.2.1.126 | BWG_RS12105 | -
N-acetylglucosamine-6-phosphate deacetylase | N-Acetyl-D-glucosamine 6-phosphate + H2O -> Acetate + D-Glucosamine 6-phosphate | cytosol | 3.5.1.25 | BWG_RS03020 | -
Glucosamine-6-phosphate deaminase | D-Glucosamine 6-phosphate + H2O -> D-Fructose 6-phosphate + Ammonium | cytosol | 3.5.99.6 | BWG_RS03025 | -
N-acetylmannosamine 6-phosphate epimerase | N-Acetyl-D-mannosamine 6-phosphate <-> N-Acetyl-D-glucosamine 6-phosphate | cytosol | 5.1.3.9 | BWG_RS16165 | -
N-Acetylneuraminate lyase | N-Acetylneuraminate -> N-Acetyl-D-mannosamine + Pyruvate | cytosol | 4.1.3.3 | BWG_RS16175 | -
N-acetyl-D-mannosamine kinase | N-Acetyl-D-mannosamine + ATP -> N-Acetyl-D-mannosamine 6-phosphate + ADP + H+ | cytosol | 2.7.1.60 | BWG_RS16160 | -
2-dehydro-3-deoxy-6-phosphogalactonate aldolase | 2-Dehydro-3-deoxy-D-galactonate 6-phosphate <-> Glyceraldehyde 3-phosphate + Pyruvate | cytosol | 4.1.2.21, 4.1.2.55 | BWG_RS18660 | -
Tagatose-bisphosphate aldolase | D-Tagatose 1,6-biphosphate <-> Dihydroxyacetone phosphate + Glyceraldehyde 3-phosphate | cytosol | 4.1.2.40 | (BWG_RS15695 and BWG_RS15720) or (BWG_RS10395 and BWG_RS10400) | -
L-fuculose 1-phosphate aldolase | L-Fuculose 1-phosphate <-> Dihydroxyacetone phosphate + L-Lactaldehyde | cytosol | 4.1.2.17 | BWG_RS13690 or BWG_RS14020 | -
Glycerol-3-phosphate dehydrogenase (NADP) | Glycerol 3-phosphate + NADP+ <-> Dihydroxyacetone phosphate + H+ + NADPH | cytosol | 1.1.1.94 | BWG_RS18205 | -
Rhamnulose-1-phosphate aldolase | L-Rhamnulose 1-phosphate <-> Dihydroxyacetone phosphate + L-Lactaldehyde | cytosol | 4.1.2.19 | BWG_RS19735 | -
Lactaldehyde dehydrogenase | H2O + L-Lactaldehyde + NAD+ -> 2 H+ + L-Lactate + NADH | cytosol | 1.2.1.22 | BWG_RS06880 | -
Lacaldehyde reductase (S-propane-1,2-diol forming) | H+ + L-Lactaldehyde + NADH <-> (S)-Propane-1,2-diol + NAD+ | cytosol | 1.1.1.77 | BWG_RS14015 | -
Adenosine hydrolase | Adenosine + H2O -> Adenine + D-Ribose | cytosol | 3.2.2.8, 3.2.2.7, 3.2.2.1 | BWG_RS00145 | -
Ribokinase | ATP + D-Ribose -> ADP + H+ + Alpha-D-Ribose 5-phosphate | cytosol | 2.7.1.15 | BWG_RS18965 | -
Ribose 5-phosphate phosphatase | H2O + Alpha-D-Ribose 5-phosphate -> Phosphate + D-Ribose | cytosol | - | BWG_RS03805 | -
Phosphopentomutase | Alpha-D-Ribose 1-phosphate <-> Alpha-D-Ribose 5-phosphate | cytosol | 5.4.2.7, 5.4.2.2 | BWG_RS16970 or BWG_RS22660 | -
Aldehyde dehydrogenase (butanal, NAD) | Butanal + H2O + NAD+ -> Butyrate (n-C4:0) + 2 H+ + NADH | cytosol | - | - | -
Acetyl-CoA:butyrate-CoA transferase | Acetyl-CoA + Butyrate (n-C4:0) -> Acetate + Butanoyl-CoA | cytosol | 2.8.3.8 | BWG_RS11035 and BWG_RS11040 | -
Alcohol dehydrogenase (glycerol) | D-Glyceraldehyde + H+ + NADH <-> Glycerol + NAD+ | cytosol | 1.1.1.72, 1.1.1.21 | BWG_RS01370 | -
Glycerol dehydrogenase | Glycerol + NAD+ -> Dihydroxyacetone + H+ + NADH | cytosol | 1.1.1.6 | gldA [BWG_RS19965] | -
Dihydroxyacetone phosphotransferase | Dihydroxyacetone + Phosphoenolpyruvate -> Dihydroxyacetone phosphate + Pyruvate | cytosol | 2.7.1.121 | BWG_RS05680 and BWG_RS05675 and BWG_RS05670 and BWG_RS12040 and BWG_RS12045 | -
Glycerol kinase | ATP + Glycerol -> ADP + Glycerol 3-phosphate + H+ | cytosol | 2.7.1.30 | BWG_RS19860 | -
Glycerol-3-phosphatase | Glycerol 3-phosphate + H2O -> Glycerol + Phosphate | cytosol | 3.1.3.2, 3.1.3.21 | BWG_RS03805 | -
Aldehyde dehydrogenase (phenylacetaldehyde, NAD) | H2O + NAD+ + Phenylacetaldehyde <-> 2 H+ + NADH + Phenylacetic acid | cytosol | 1.2.1.5, 1.2.1.39 | BWG_RS06730 | -
Phenylacetate-CoA ligase | ATP + CoA + Phenylacetic acid -> AMP + Phenylacetyl-CoA + Diphosphate | cytosol | 6.2.1.30 | BWG_RS06795 | -
Ring 1,2-phenylacetyl-CoA epoxidase (NADPH) | H+ + NADPH + O2 + Phenylacetyl-CoA -> H2O + NADP+ + Ring 1,2-epoxyphenylacetyl-CoA | cytosol | - | BWG_RS06745 and BWG_RS06750 and BWG_RS06755 and BWG_RS06760 and BWG_RS06765 | -
Ring 1,2-epoxyphenylacetyl-CoA isomerase (oxepin-CoA forming) | Ring 1,2-epoxyphenylacetyl-CoA <-> 2-oxepin-2(3H)-ylideneacetyl-CoA | cytosol | - | BWG_RS06775 | -
Oxepin-CoA hydrolase/ 3-oxo-5,6-dehydrosuberyl-CoA semialdehyde dehydrogenase (NADP+) | 2-oxepin-2(3H)-ylideneacetyl-CoA + 2 H2O + NADP+ -> 3-oxo-5,6-dehydrosuberyl-CoA + 2 H+ + NADPH | cytosol | - | BWG_RS06740 | -
3-oxo-5,6-dehydrosuberyl-CoA thiolase | 3-oxo-5,6-dehydrosuberyl-CoA + CoA -> 2,3-dehydroadipyl-CoA + Acetyl-CoA | cytosol | 2.3.1.223 | BWG_RS06775 and BWG_RS06790 | -
2,3-dehydroadipyl-CoA hydratase | 2,3-dehydroadipyl-CoA + H2O <-> (3S)-3-Hydroxyadipyl-CoA | cytosol | 4.2.1.17 | BWG_RS06770 | -
3-hydroxyadipyl-CoA dehydrogenase (NAD+) | (3S)-3-Hydroxyadipyl-CoA + NAD+ <-> H+ + NADH + 3-Oxoadipyl-CoA | cytosol | 1.1.1.35, 1.1.1.157 | BWG_RS06780 | -
3-oxoadipyl-CoA thiolase | CoA + 3-Oxoadipyl-CoA -> Acetyl-CoA + Succinyl-CoA | cytosol | 2.3.1.16, 2.3.1.174 | BWG_RS06790 | -
Acetyl-CoA:acetoacetyl-CoA transferase | Acetoacetate + Acetyl-CoA -> Acetoacetyl-CoA + Acetate | cytosol | 2.8.3.9, 2.8.3.8 | BWG_RS11035 and BWG_RS11040 | -
Acetyl-CoA:hexanoate-CoA transferase | Acetyl-CoA + Hexanoate (n-C6:0) -> Acetate + Hexanoyl-CoA (n-C6:0CoA) | cytosol | 2.8.3.8 | BWG_RS11035 and BWG_RS11040 | -
Methylmalonyl-CoA mutase | Succinyl-CoA -> (S)-Methylmalonyl-CoA | cytosol | - | BWG_RS14615 | -
Methylmalonyl-CoA decarboxylase | H+ + (S)-Methylmalonyl-CoA -> CO2 + Propanoyl-CoA | cytosol | 4.1.1.9, 4.1.1.41 | BWG_RS14625 | -
Propanoyl-CoA: succinate CoA-transferase | Propanoyl-CoA + Succinate -> Propionate (n-C3:0) + Succinyl-CoA | cytosol | 2.8.3.1 | BWG_RS14630 | -
Acetate-CoA ligase (ADP-forming) | ATP + CoA + Propionate (n-C3:0) -> ADP + Phosphate + Propanoyl-CoA | cytosol | 6.2.1.13 | BWG_RS20960 | -
Phosphate acetyltransferase | Phosphate + Propanoyl-CoA -> CoA + Propanoyl phosphate | cytosol | 2.3.1.8, 2.3.1.222 | BWG_RS11435 | -
Propionate kinase | ADP + Propanoyl phosphate <-> ATP + Propionate (n-C3:0) | cytosol | 2.7.2.15 | BWG_RS15620 | -
Methylmalonyl-CoA mutase | Succinyl-CoA -> (R)-Methylmalonyl-CoA | cytosol | 5.4.99.2 | BWG_RS14615 | -
Aldehyde dehydrogenase (propanal, NADP) | H2O + NADP+ + Propanal -> 2 H+ + NADPH + Propionate (n-C3:0) | cytosol | - | BWG_RS18095 | -
Allose kinase | D-Allose + ATP -> ADP + D-Allose 6-phosphate + H+ | cytosol | 2.7.1.55 | BWG_RS21045 | -
Allose 6-phosphate isomerase | D-Allose 6-phosphate <-> Allulose 6-phosphate | cytosol | 5.3.1.6 | BWG_RS21075 | -
Allantoate amidohydrolase | Allantoate + 2 H2O + 2 H+ -> CO2 + 2 Ammonium + (-)-Ureidoglycolate | cytosol | 3.5.3.9 | BWG_RS02180 | -
Ureidoglycolate dehydrogenase | NAD+ + (-)-Ureidoglycolate -> H+ + NADH + Oxalureate | cytosol | 1.1.1.154, 1.1.1.350 | BWG_RS02185 | -
Altronate hydrolase | D-Altronate -> 2-Dehydro-3-deoxy-D-gluconate + H2O | cytosol | 4.2.1.7 | BWG_RS15510 | -
2-dehydro-3-deoxygluconokinase | 2-Dehydro-3-deoxy-D-gluconate + ATP -> 2-Dehydro-3-deoxy-D-gluconate 6-phosphate + ADP + H+ | cytosol | 2.7.1.45, 2.7.1.178 | BWG_RS17745 | -
L-arabinose isomerase | L-Arabinose <-> L-Ribulose | cytosol | 5.3.1.4, 5.3.1.5 | BWG_RS00315 | -
L-ribulokinase (L-ribulose) | ATP + L-Ribulose -> ADP + H+ + L-Ribulose 5-phosphate | cytosol | 2.7.1.16 | BWG_RS00320 | -
L-ribulose-phosphate 4-epimerase | L-Ribulose 5-phosphate <-> D-Xylulose 5-phosphate | cytosol | 5.1.3.4 | BWG_RS21640 or BWG_RS18065 | -
L-ascorbate 6-phosphate lactonase | L-ascorbate-6-phosphate + H2O -> 3-keto-L-gulonate-6-phosphate + H+ | cytosol | 3.1.1.- | BWG_RS21610 | -
3-keto-L-gulonate 6-phosphate decarboxylase | 3-keto-L-gulonate-6-phosphate + H+ -> CO2 + L-Xylulose 5-phosphate | cytosol | 4.1.1.85 | ulaD [BWG_RS21630] or sgbH [BWG_RS18055] | -
L-xylulose 5-phosphate 3-epimerase | L-Xylulose 5-phosphate -> L-Ribulose 5-phosphate | cytosol | 5.-.-.-, 5.1.3.22 | BWG_RS21635 | -
Cinnamate dioxygenase | Trans-Cinnamate + H+ + NADH + O2 -> Cis-3-(3-carboxyethenyl)-3,5-cyclohexadiene-1,2-diol + NAD+ | cytosol | 1.14.12.19 | BWG_RS12675 and BWG_RS12680 and BWG_RS12685 and BWG_RS12695 | -
2,3-dihydroxycinnamate dehydrogenase | Cis-3-(3-carboxyethenyl)-3,5-cyclohexadiene-1,2-diol + NAD+ -> 2,3-dihydroxicinnamic acid + H+ + NADH | cytosol | 1.3.1.87 | BWG_RS12690 | -
Cytidine hydrolase | Cytidine + H2O -> Cytosine + D-Ribose | cytosol | 3.2.2.3, 3.2.2.8 | rihB [BWG_RS10750] or BWG_RS02910 or BWG_RS00145 | -
2,5-diketo-D-gluconate reductase (NADH) | 2,5-diketo-D-gluconate + H+ + NADH -> 5-Dehydro-D-gluconate + NAD+ | cytosol | - | BWG_RS17900 | -
5-dehydro-D-gluconate reductase | 5-Dehydro-D-gluconate + H+ + NADPH <-> D-Gluconate + NADP+ | cytosol | 1.1.1.69 | BWG_RS21975 | -
Gluconokinase | ATP + D-Gluconate -> 6-Phospho-D-gluconate + ADP + H+ | cytosol | 2.7.1.12 | idnK [BWG_RS21985] or gntK [BWG_RS17260] | -
L-idonate 5-dehydrogenase | 5-Dehydro-D-gluconate + H+ + NADH <-> L-Idonate + NAD+ | cytosol | 1.1.1.264, 1.1.1.366 | BWG_RS21980 | -
L-indonate 5-dehydrogenase (NADP) | 5-Dehydro-D-gluconate + H+ + NADPH -> L-Idonate + NADP+ | cytosol | 1.1.1.264 | BWG_RS21980 | -
2,5-diketo-D-gluconate reductase (NADPH) | 2,5-diketo-D-gluconate + H+ + NADPH -> 5-Dehydro-D-gluconate + NADP+ | cytosol | 1.1.1.215 | BWG_RS17900 | -
2,3-diaminopropionate amonnia lyase | 2,3-diaminopropionate + H2O -> 2 Ammonium + Pyruvate | cytosol | 4.3.1.15 | BWG_RS14385 | -
2,5-diketo-D-gluconate reductase | 2,5-diketo-D-gluconate + H+ + NADPH -> 2-Dehydro-L-gulonate + NADP+ | cytosol | - | BWG_RS01050 or BWG_RS15095 | -
2-Dehydro-L-gulonate reductase to gluconate (NADH) | 2-Dehydro-L-gulonate + H+ + NADH -> D-Gluconate + NAD+ | cytosol | - | BWG_RS17900 | -
2-Dehydro-L-gulonate reductase to gluconate (NADPH) | 2-Dehydro-L-gulonate + H+ + NADPH -> D-Gluconate + NADP+ | cytosol | - | BWG_RS17900 | -
2-dehydro-L-gulonate reductase (NADH) | 2-Dehydro-L-gulonate + H+ + NADH -> L-Idonate + NAD+ | cytosol | - | BWG_RS17900 | -
2-dehydro-L-gulonate reductase (NADPH) | 2-Dehydro-L-gulonate + H+ + NADPH -> L-Idonate + NADP+ | cytosol | - | BWG_RS17900 | -
Diacetylchitobiose-6-phosphate hydrolase | Diacetylchitobiose-6-phosphate + H2O -> N-Acetyl-D-glucosamine 6-phosphate + N-Acetyl-D-glucosamine | cytosol | - | BWG_RS08530 | -
2,3 dioxo-L-gulonate reductase | 2,3-Dioxo-L-gulonate + H+ + NADH -> 3-Dehydro-L-gulonate + NAD+ | cytosol | 1.1.1.130 | BWG_RS18025 | -
3-keto-L-gulonate kinase | 3-Dehydro-L-gulonate + ATP -> 3-keto-L-gulonate-6-phosphate + ADP + H+ | cytosol | 2.7.1.53 | BWG_RS18050 | -
Dihydropteridine reductase | 6,7-Dihydropteridine + 3 H+ + NADPH -> NADP+ + 5,6,7,8-tetrahydropteridine | cytosol | 1.5.1.34 | BWG_RS02525 | - Closed in the default model.
Dihydropteridine reductase (NADH) | 6,7-Dihydropteridine + 3 H+ + NADH -> NAD+ + 5,6,7,8-tetrahydropteridine | cytosol | 1.5.1.34 | BWG_RS02525 | - Closed in the default model.
D(-)-tartrate dehydratase | D-tartrate -> H2O + Oxaloacetate | cytosol | 4.2.1.81 | BWG_RS07895 | -
Fructose-1-phosphate kinase | ATP + D-Fructose 1-phosphate -> ADP + D-Fructose 1,6-bisphosphate + H+ | cytosol | 2.7.1.56 | BWG_4270 | -
L-fucose isomerase | L-Fucose <-> L-fuculose | cytosol | 5.3.1.3 | BWG_RS14030 | -
L-fuculokinase | ATP + L-fuculose -> ADP + L-Fuculose 1-phosphate + H+ | cytosol | 2.7.1.51 | BWG_RS14035 | -
Fructoselysine 3-epimerase | Psicoselysine <-> Fructoselysine | cytosol | - | BWG_RS16935 | -
Fructoselysine Kinase | ATP + Fructoselysine -> ADP + Fructoselysine Phosphate + H+ | cytosol | - | BWG_RS16940 | -
Glycerol-2-phosphate phosphatase | Glycerol 2-phosphate + H2O -> Glycerol + Phosphate | cytosol | 3.1.3.19 | BWG_RS12650 | -
Glycerol 2-phosphate phosphatase (periplasmic) | Glycerol 2-phosphate + H2O -> Glycerol + Phosphate | periplasm | 3.1.3.19 | BWG_RS20890 | -
Galactarate dehydratase | D-Galactarate -> 5-Dehydro-4-deoxy-D-glucarate + H2O | cytosol | 4.2.1.42 | BWG_RS15675 | -
5-dehydro-4-deoxyglucarate aldolase | 5-Dehydro-4-deoxy-D-glucarate -> 2-Hydroxy-3-oxopropanoate + Pyruvate | cytosol | 4.1.2.20 | BWG_RS15665 | -
Hydroxypyruvate isomerase | Hydroxypyruvate <-> 2-Hydroxy-3-oxopropanoate | cytosol | 5.3.1.22 | BWG_RS02145 | -
Tartronate semialdehyde reductase | 2-Hydroxy-3-oxopropanoate + H+ + NADH <-> (R)-Glycerate + NAD+ | cytosol | 1.1.1.60 | BWG_RS02150 or BWG_RS15660 | -
L-galactonate oxidoreductase | L-Galactonate + NAD+ -> H+ + NADH + D-Tagaturonate | cytosol | 1.1.1. | BWG_RS22520 | -
Glucuronate isomerase (D-galacturonate) | D-Galacturonate <-> D-Tagaturonate | cytosol | 5.3.1.12 | BWG_RS15515 | -
Tagaturonate reductase | D-Altronate + NAD+ <-> H+ + NADH + D-Tagaturonate | cytosol | 1.1.1.58 | BWG_RS07435 | -
Galactonate dehydratase | D-Galactonate -> 2-Dehydro-3-deoxy-D-galactonate + H2O | cytosol | 4.2.1.140, 4.2.1.6 | BWG_RS18655 | -
2-dehydro-3-deoxygalactonokinase | 2-Dehydro-3-deoxy-D-galactonate + ATP -> 2-Dehydro-3-deoxy-D-galactonate 6-phosphate + ADP + H+ | cytosol | 2.7.1.58, 2.7.1.178 | BWG_RS18665 | -
Aldose-1-epimerase | Beta D-Galactose -> D-Galactose | periplasm | 5.1.3.3 | BWG_RS03460 | -
A-galactosidase (melibiose) | H2O + Melibiose -> D-Galactose + D-Glucose | cytosol | 3.2.1.22 | BWG_RS21225 | -
Galactokinase | ATP + D-Galactose <-> ADP + Alpha-D-Galactose 1-phosphate + H+ | cytosol | 2.7.1.6 | BWG_RS10145 or BWG_RS03465 | -
Glucarate dehydratase | D-Glucarate -> 5-Dehydro-4-deoxy-D-glucarate + H2O | cytosol | 4.2.1.40 | BWG_RS13955 or BWG_RS13950 | -
Galactitol-1-phosphate dehydrogenase | Galactitol 1-phosphate + NAD+ <-> H+ + NADH + D-Tagatose 6-phosphate | cytosol | 1.1.1.251 | BWG_RS10375 | -
Phosphofructokinase | ATP + D-Tagatose 6-phosphate -> ADP + H+ + D-Tagatose 1,6-biphosphate | cytosol | 2.7.1.11, 2.7.1.144, 2.7.1.56 | BWG_RS19810 | -
Glucuronate isomerase (D-glucuronate) | D-Glucuronate <-> D-Fructuronate | cytosol | 5.3.1.12 | BWG_RS15515 | -
Mannonate oxidoreductase | D-Mannonate + NAD+ <-> D-Fructuronate + H+ + NADH | cytosol | 1.1.1.57 | BWG_RS22325 | -
Hydroxypyruvate reductase (NADH) | H+ + Hydroxypyruvate + NADH -> (R)-Glycerate + NAD+ | cytosol | 1.1.1.26, 1.1.1.29, 1.1.1.81 | BWG_RS04915 or BWG_RS17900 | -
Hydroxypyruvate reductase (NADPH) | H+ + Hydroxypyruvate + NADPH -> (R)-Glycerate + NADP+ | cytosol | 1.1.1.79, 1.1.1.81 | BWG_RS04915 or BWG_RS17900 | -
B-galactosidase | H2O + Lactose -> D-Galactose + D-Glucose | cytosol | 3.2.1.23, 3.2.1.108 | lacZ [BWG_RS20755] | -
B-galactosidase | H2O + Lactose -> D-Galactose + D-Glucose | periplasm | 3.2.1.23, 3.2.1.108 | BWG_RS10590 | -
Lyxose isomerase | L-Lyxose -> L-Xylulose | cytosol | 5.3.1.- | BWG_RS19740 | -
L-xylulokinase | ATP + L-Xylulose -> ADP + H+ + L-Xylulose 5-phosphate | cytosol | 2.7.1.53 | BWG_RS00320 or BWG_RS18050 | -
Malate decarboxylating oxidoreductase (decarboxylating) | D-Malate + NAD+ -> CO2 + NADH + Pyruvate | cytosol | 1.1.1.83 | BWG_RS08880 | -
2-O-alpha-mannosyl-6-phosphate-D-glycerate hydrolase | H2O + 2(alpha-D-Mannosyl-6-phosphate)-D-glycerate -> (R)-Glycerate + D-Mannose 6-phosphate | cytosol | 3.2.1.170 | BWG_RS03320 | -
Mannose 6-phosphate phosphatase | H2O + D-Mannose 6-phosphate -> D-Mannose + Phosphate | cytosol | - | BWG_RS03805 | -
Hexokinase (D-mannose:ATP) | ATP + D-Mannose -> ADP + H+ + D-Mannose 6-phosphate | cytosol | 2.7.1.1, 2.7.1.7 | - | -
Phosphomannomutase | D-Mannose 1-phosphate <-> D-Mannose 6-phosphate | cytosol | 5.4.2.8 | BWG_RS10160 | -
2-methylisocitrate dehydratase | Cis-2-Methylaconitate + H2O <-> Methylisocitrate | cytosol | 4.2.1.99 | BWG_RS00600 | -
2-Oxobutanoate formate lyase | 2-Oxobutanoate + CoA -> Formate + Propanoyl-CoA | cytosol | 2.3.1.54 | ((BWG_RS04215 and BWG_RS15615) and BWG_RS12905) or (BWG_RS04215 and BWG_RS15615) | -
Formyl-CoA Transferase | Formyl-CoA(4-) + Oxalate <-> Formate + Oxalyl-CoA | cytosol | 2.8.3.16 | BWG_RS11820 | -
Oxalyl-CoA decarboxylase | H+ + Oxalyl-CoA -> CO2 + Formyl-CoA(4-) | cytosol | 4.1.1.8 | BWG_RS11815 | -
D-mannonate hydrolyase | D-Mannonate -> 2-Dehydro-3-deoxy-D-gluconate + H2O | cytosol | 4.2.1.8 | BWG_RS22320 | -
2-oxopent-4-enoate hydratase | H2O + 2-Oxopent-4-enoate -> 4-Hydroxy-2-oxopentanoate | cytosol | 4.2.1.80 | BWG_RS01340 | -
4-hydroxy-2-oxopentanoate aldolase | 4-Hydroxy-2-oxopentanoate -> Acetaldehyde + Pyruvate | cytosol | 4.1.3.39, 4.1.2.n4 | BWG_RS01350 | -
Aldehyde dehydrogenase (acetaldehyde, NADP) | Acetaldehyde + H2O + NADP+ -> Acetate + 2 H+ + NADPH | cytosol | 1.2.1.4, 1.2.1.-, 1.2.1.5 | BWG_RS18095 | -
Aldehyde dehydrogenase (acetaldehyde, NAD) | Acetaldehyde + H2O + NAD+ -> Acetate + 2 H+ + NADH | cytosol | 1.2.1.3, 1.2.1.5 | BWG_RS06265 | -
Phosphoglycolate phosphatase | 2-Phosphoglycolate + H2O -> Glycolate + Phosphate | cytosol | 3.1.3.18 | BWG_RS16995 | -
Glycolate oxidase | 2-Demethylmenaquinone 8 + Glycolate -> 2-Demethylmenaquinol 8 + Glyoxylate | cytosol | - | BWG_RS14930 and BWG_RS14920 and BWG_RS14925 | -
Glycolate oxidase | Glycolate + Ubiquinone-8 -> Glyoxylate + Ubiquinol-8 | cytosol | - | BWG_RS14930 and BWG_RS14920 and BWG_RS14925 | -
Glycolate oxidase | Glycolate + Menaquinone 8 -> Glyoxylate + Menaquinol 8 | cytosol | - | BWG_RS14930 and BWG_RS14920 and BWG_RS14925 | -
Phytase (periplasm) | 6 H2O + Myo-Inositol hexakisphosphate -> Myo-Inositol + 6 Phosphate | periplasm | - | BWG_RS04625 | -
Phenylpropanoate Dioxygenase | H+ + NADH + O2 + Phenylpropanoate -> Cis-3-(3-carboxyethyl)-3,5-cyclohexadiene-1,2-diol + NAD+ | cytosol | 1.14.12.19 | BWG_RS12675 and BWG_RS12680 and BWG_RS12685 and BWG_RS12695 | -
2,3-dihydroxyphenylpropionate dehydrogenase | Cis-3-(3-carboxyethyl)-3,5-cyclohexadiene-1,2-diol + NAD+ -> 3-(2,3-Dihydroxyphenyl)propanoate + H+ + NADH | cytosol | 1.3.1.87 | BWG_RS12690 | -
Ribose 1-phosphokinase | ATP + Alpha-D-Ribose 1-phosphate -> ADP + H+ + D-Ribose 1,5-bisphosphate | cytosol | - | - | -
Ribose-1,5-bisphosphokinase | ATP + D-Ribose 1,5-bisphosphate -> ADP + 5-Phospho-alpha-D-ribose 1-diphosphate | cytosol | 2.7.4.23 | BWG_RS21095 | -
Ribose 5-phosphate phosphatase | H2O + Alpha-D-Ribose 5-phosphate -> Phosphate + D-Ribose | periplasm | - | BWG_RS20890 | -
Phosphopentomutase 2 (deoxyribose) | 2-Deoxy-D-ribose 1-phosphate <-> 2-Deoxy-D-ribose 5-phosphate | cytosol | 5.4.2.7 | BWG_RS22660 | -
Deoxyribose-phosphate aldolase | 2-Deoxy-D-ribose 5-phosphate -> Acetaldehyde + Glyceraldehyde 3-phosphate | cytosol | 4.1.2.4 | BWG_RS22650 | -
L-rhamnose isomerase | L-Rhamnose <-> L-Rhamnulose | cytosol | 5.3.1.14 | BWG_RS19740 | -
Rhamnulokinase | ATP + L-Rhamnulose -> ADP + H+ + L-Rhamnulose 1-phosphate | cytosol | 2.7.1.5 | BWG_RS19745 | -
L(+)-tartrate dehydratase | L-tartrate -> H2O + Oxaloacetate | cytosol | 4.2.1.32 | BWG_RS15355 and BWG_RS15360 | -
Taurine dioxygenase | 2-Oxoglutarate + O2 + Taurine -> Aminoacetaldehyde + CO2 + H+ + Sulfite + Succinate | cytosol | 1.14.11.17 | BWG_RS01430 | -
Alpha,alpha-trehalase (periplasm) | H2O + Trehalose -> 2 D-Glucose | periplasm | 3.2.1.28 | BWG_RS05665 | -
Uridine hydrolase | H2O + Uridine -> D-Ribose + Uracil | cytosol | 3.2.2.3 | rihB [BWG_RS10750] or BWG_RS02910 or BWG_RS00145 | -
UDPgalactose pyrophosphohydrolase | H2O + UDPgalactose -> Alpha-D-Galactose 1-phosphate + 2 H+ + UMP | periplasm | 3.6.1.45 | ushA [BWG_RS02010] | -
D-galactose 1-phosphatase | Alpha-D-Galactose 1-phosphate + H2O -> D-Galactose + Phosphate | periplasm | 3.1.3.94 | BWG_RS04745 | -
UDPglucose pyrophosphohydrolase | H2O + UDPglucose -> D-Glucose 1-phosphate + 2 H+ + UMP | periplasm | 3.6.1.8, 3.6.1.45, 3.6.1.9 | ushA [BWG_RS02010] | -
UDP-D-glucuronate pyrophosphohydrolase (periplasm) | H2O + UDP-D-glucuronate -> D-Glucuronate 1-phosphate + 2 H+ + UMP | periplasm | - | ushA [BWG_RS02010] | -
Glucuronate 1-phosphate phosphatase (periplasm) | D-Glucuronate 1-phosphate + H2O -> D-Glucuronate + Phosphate | periplasm | - | - | -
UDP-N-acetyl-D-galactosamine pyrophosphohydrolase (periplasm) | H2O + UDP-N-acetyl-D-galactosamine -> N-Acetyl-D-galactosamine 1-phosphate + 2 H+ + UMP | periplasm | 3.6.1.45 | ushA [BWG_RS02010] | -
N-acetyl-D-galactosamine 1-phosphatase (periplasm) | N-Acetyl-D-galactosamine 1-phosphate + H2O -> N-Acetyl-D-galactosamine + Phosphate | periplasm | 3.1.3.10 | - | -
Xylose isomerase | D-Xylose <-> D-Xylulose | cytosol | 5.3.1.5 | BWG_RS17970 | -
Xylulokinase | ATP + D-Xylulose -> ADP + H+ + D-Xylulose 5-phosphate | cytosol | 2.7.1.17 | BWG_RS00320 or BWG_RS17965 | -
UDP-N-acetyl-D-glucosamine pyrophosphohydrolase (periplasm) | H2O + UDP-N-acetyl-D-glucosamine -> N-Acetyl-D-glucosamine 1-phosphate + 2 H+ + UMP | periplasm | 3.6.1.45 | ushA [BWG_RS02010] | -
N-acetyl-D-glucosamine 1-phosphatase (periplasm) | N-Acetyl-D-glucosamine 1-phosphate + H2O -> N-Acetyl-D-glucosamine + Phosphate | periplasm | 3.1.3.10 | - | -
Chitobiose-6-phosphate hydrolase | Chitobiose-6-phosphate + H2O -> N-Acetyl-D-glucosamine 6-phosphate + N-Acetyl-D-glucosamine | cytosol | - | BWG_RS08530 | - Closed in the default model.
D Tagatose 1 phosphate kinase | ATP + D-Tagatose-1-phosphate -> ADP + H+ + D-Tagatose 1,6-biphosphate | cytosol | - | BWG_RS08475 | -
L-fucose isomerase | D Arabinose <-> D-Ribulose | cytosol | 5.3.1.3 | BWG_RS14030 | -
Galactosamine-6-phosphate isomerase | N Acetyl D galactosamine 6 phosphate -> D-Tagatose 6-phosphate | cytosol | - | BWG_RS15740 | -
Gamma-glutamyl-gamma aminobutyric acid dehydrogenase | Gamma-glutamyl-gamma-butyraldehyde + H2O + NADP+ <-> Gamma-glutamyl-gamma aminobutyric acid + 2 H+ + NADPH | cytosol | 1.2.1.- | BWG_RS06265 | -
Gamma-glutamyl-gamma-aminobutyric acid hydrolase | Gamma-glutamyl-gamma aminobutyric acid + H2O -> 4-Aminobutanoate + L-Glutamate | cytosol | 3.5.1.94 | puuD [BWG_RS06255] | -
Gamma glutamyl putrescine synthase | ATP + L-Glutamate + Putrescine -> ADP + Gamma-glutamyl-putrescine + H+ + Phosphate | cytosol | 6.3.1.11 | BWG_RS06250 | -
Gamma glutamyl putrescine oxidase | Gamma-glutamyl-putrescine + H2O + O2 -> Gamma-glutamyl-gamma-butyraldehyde + Hydrogen peroxide + Ammonium | cytosol | - | BWG_RS06270 | -

Genes: BWG_RS09550, BWG_RS18000, BWG_RS14540, BWG_RS11035, BWG_RS11040, BWG_RS17900, BWG_RS18050, BWG_RS06790, BWG_RS21975, BWG_RS16025, BWG_RS13535, BWG_RS20960, BWG_RS12105, BWG_RS16175, BWG_RS00145, BWG_RS03020, BWG_RS01370, BWG_RS18095, BWG_RS06730, BWG_RS06265, BWG_RS21045, BWG_RS21075, BWG_RS02180, BWG_RS21050, BWG_RS15510, BWG_RS17165, BWG_RS16165, BWG_RS16160, BWG_RS00315, BWG_RS21610, BWG_RS12675, BWG_RS12680, BWG_RS12685, BWG_RS12695, rihB, BWG_RS02910, BWG_RS05680, BWG_RS05675, BWG_RS05670, BWG_RS12040, BWG_RS12045, BWG_RS14385, BWG_RS01050, BWG_RS15095, BWG_RS18665, BWG_RS17745, BWG_RS08530, BWG_RS06770, BWG_RS18660, BWG_RS12690, BWG_RS18025, BWG_RS22650, BWG_RS02525, BWG_RS07895, BWG_4270, BWG_RS14030, BWG_RS14035, BWG_RS11820, BWG_RS13690, BWG_RS14020, frlB, BWG_RS16935, BWG_RS16940, BWG_RS18205, BWG_RS03025, BWG_RS03805, BWG_RS04745, BWG_RS12650, BWG_RS20890, puuD, BWG_RS15675, BWG_RS22520, BWG_RS18655, BWG_RS10145, BWG_RS03465, BWG_RS03460, BWG_RS21225, BWG_RS06270, BWG_RS06250, BWG_RS01900, BWG_RS15665, BWG_RS13955, BWG_RS13950, BWG_RS14930, BWG_RS14920, BWG_RS14925, gldA, BWG_RS10375, idnK, gntK, BWG_RS19860, BWG_RS06780, BWG_RS15515, BWG_RS04915, BWG_RS01575, BWG_RS21980, BWG_RS01350, BWG_RS02145, BWG_RS06880, ulaD, sgbH, lacZ, BWG_RS10590, BWG_RS14015, BWG_RS19740, BWG_RS18160, BWG_RS08880, BWG_RS07900, BWG_RS22325, BWG_RS03320, BWG_RS00600, BWG_RS01615, BWG_RS17170, BWG_RS14625, BWG_RS14615, BWG_RS04215, BWG_RS15615, BWG_RS12905, BWG_RS22320, BWG_RS01340, BWG_RS11815, BWG_RS06740, BWG_RS19810, BWG_RS06775, BWG_RS06745, BWG_RS06750, BWG_RS06755, BWG_RS06760, BWG_RS06765, BWG_RS06795, BWG_RS16995, BWG_RS13435, BWG_RS03085, BWG_RS04625, BWG_RS10160, BWG_RS15620, BWG_RS14630, BWG_RS16970, BWG_RS22660, BWG_RS11435, BWG_RS21095, BWG_RS18965, BWG_RS00320, BWG_RS21640, BWG_RS18065, BWG_RS19745, BWG_RS13520, BWG_RS19735, BWG_RS07435, BWG_RS09390, BWG_RS15355, BWG_RS15360, BWG_RS01430, BWG_RS15695, BWG_RS15720, BWG_RS10395, BWG_RS10400, BWG_RS02150, BWG_RS15660, BWG_RS21845, BWG_RS09395, BWG_RS17705, BWG_RS05665, BWG_RS03475, ushA, BWG_RS21635, BWG_RS17965, BWG_RS02185, BWG_RS17970, BWG_RS08475, BWG_RS03470, BWG_RS15740